MNXR95727: Alcohol dehydrogenase Propanal

Reaction: NADH (MNXM10) + H(+) (MNXM1) + propanal (MNXM821) = 1-propanol (MNXM6396) + NAD(+) (MNXM8)
Mass and charge balanced.
Compounds:
- NADH (MNXM10; chebi:57945), C21H27N7O14P2, charge -2, SMILES NC(=O)C1=CN([C@@H]2O[C@H](COP(=O)([O-])OP(=O)([O-])OC[C@H]3O[C@@H](N4C=NC5=C4N=CN=C5N)[C@H](O)[C@@H]3O)[C@@H](O)[C@H]2O)C=CC1
- H(+) (MNXM1; mnx:PROTON), H, charge 1, SMILES [H+]
- propanal (MNXM821; chebi:17153), C3H6O, charge 0, SMILES CCC=O
- 1-propanol (MNXM6396; chebi:28831), C3H8O, charge 0, SMILES CCCO
- NAD(+) (MNXM8; chebi:57540), C21H26N7O14P2, charge -1, SMILES NC(=O)C1=CC=C[N+]([C@@H]2O[C@H](COP(=O)([O-])OP(=O)([O-])OC[C@H]3O[C@@H](N4C=NC5=C4N=CN=C5N)[C@H](O)[C@@H]3O)[C@@H](O)[C@H]2O)=C1
EC numbers: 1.1.1.1 (alcohol dehydrogenase); 1.1.1.2 (alcohol dehydrogenase (NADP(+))); 1.1.1.202 (1,3-propanediol dehydrogenase); 1.1.1.21 (aldose reductase); 1.1.1.51 (3(or 17)beta-hydroxysteroid dehydrogenase); 1.2.1.3 (aldehyde dehydrogenase (NAD(+)))

The same reaction in each source database:
- BiGG ALCD3ir (Alcohol dehydrogenase Propanal): Nicotinamide adenine dinucleotide + 1-Propanol = H+ + Nicotinamide adenine dinucleotide - reduced + Propanal
- KEGG R02377 (propane-1,3-diol:NAD+ 1-oxidoreductase): Propane-1-ol + NAD+ <=> Propanal + NADH + H+
- MetaCyc RXN-13198: propan-1-ol + NAD+ <= 1-propanal + NADH + H+
- Rhea 50704: 1-propanol + NAD(+) = propanal + NADH + H(+)
- SABIO-RK 2321: NAD+ + 1-Propanol = NADH + H+ + Propanal
- ModelSEED rxn01710 (Propane-1,3-diol:NAD+ 1-oxidoreductase; R02377; alcohol dehydrogenase (propanol: NAD); propanol dehydrogenase): NADH + H+ + Propanal = NAD + Optal
